Pathway figure: Nanomedicine in HNSCC therapy-a challenge to conventional therapy
Paper: Nanomedicine in HNSCC therapy-a challenge to conventional therapy. Chenyu Li, et al. Front Pharmacol. 2024;15(NA). PMC11513379, F2
Text mining of the figure suggests these Homo sapiens genes: TGFA, EGF, EGFR, SRC, GRB2, IGF1R, PTEN, RET, STAT3, MAP2K6, PAK1, DNMT1, MTOR, MT-CO2, E2F1, PCNA

Caption: The EGFR signaling pathway, PI3K/AKT/mTOR pathway, MAPK pathway, STAT pathway, and MET pathway in head and neck cancer
